Gluconeogenesis in Teredinibacter turnerae (strain ATCC 39867 / T7901)

Class: Carbohydrate biosynthesis

Member: Fructose-1,6-bisphosphatase class 1, gene fbp (TERTU_2731), UniProt C5BMI0, EC 3.1.3.11
  beta-D-fructose 1,6-bisphosphate + H2O = beta-D-fructose 6-phosphate + phosphate [RHEA:11064]
  Cofactors: Mg(2+)
  Location: Cytoplasm
  Evidence for the pathway: by sequence model
